Pathway figure: Interactions of the Ras/PI3K/PTEN/Akt/mTOR and Ras/Raf/MEK/ERK pathways with GSK-3
Paper: Multifaceted roles of GSK-3 and Wnt/β-catenin in hematopoiesis and leukemogenesis: opportunities for therapeutic intervention. J A McCubrey, et al. Leukemia. 2014 Jan;28(1):15-33. PMC3887408, F1
Automatic matches of the figure's words to Homo sapiens gene names (unchecked): GRB2, IRS1, NF1, PTEN, PDK1, TSC2, TSC1, RHEB, DEPTOR, MTOR, ULK1, RPS6, EIF4E

Caption: Interactions of the Ras/PI3K/PTEN/Akt/mTOR and Ras/Raf/MEK/ERK pathways with GSK-3. Some of the regulatory interactions between GSK-3 and Ras/PI3K/PTEN/Akt/mTOR and Ras/Raf/MEK/ERK pathways are indicated. An activated growth factor receptor is indicated in blue. Ras and Rheb are indicated in dark blue ovals. IRS1 is indicated in an orange oval. Kinases are indicated in green ovals with the exception of GSK-3β, which is indicated in a red oval. The p85 regulatory subunit of PI3K is indicated in a green oval. The phosphatases that inhibit steps in this pathway are indicated in black octagons. The phosphatases PP2A and PP1 that may activate GSK-3 are indicated in yellow octagons. NF1, TSC1 and TSC2 are indicated in black squares. PIP2 and PIP3 are indicated in yellow ovals. Phosphatases are indicated in black octagons. mTOR interacting proteins that positively regulate mTOR activity are indicated in yellow ovals. mTOR interacting proteins that negatively regulate mTOR activity are indicated in black ovals. Transcription factors activated by either ERK or Akt phosphorylation are indicated in yellow diamonds. The FOXO transcription factor that is inactivated by Akt phosphorylation is indicated by a black diamond. β-Catenin is indicated in an orange oval. mRNA initiation factors and proteins associated with the ribosome are indicated in magenta ovals. mTORC1 phosphorylates the ULK1 (unc-51-like kinase 1) that results in the suppression of autophagy. ULK1 is indicated in a black oval. Proteins involved in the regulation of translation are indicated in purple ovals. Red arrows indicate activating events in pathways. Black arrows indicate inactivating events in pathways. Activating phosphorylation events are depicted in red circles with Ps with a black outlined circle. Inactivating phosphorylation events are depicted in black circles with Ps with a red outlined circle. This figure is provided to give the reader an idea of the complex interactions of GSK-3 with various signaling molecules in the Ras/PI3K/PTEN/Akt/mTOR and Ras/Raf/MEK/ERK pathways that are key in regulating cellular proliferation survival and often become dysregulated in cancer.
